arachidonate: oxygen 11-oxidoreductase
KEGG reaction R07047

Equation:
Arachidonate + Oxygen <=> 11(R)-HPETE

Compounds:
  Oxygen (C00007, O2)
  Arachidonate (C00219, C20H32O2)
  11(R)-HPETE (C14820, C20H32O4)

Substrate-product pairs:
  Arachidonate / 11(R)-HPETE (RC00561)

Pathways:
  Arachidonic acid metabolism (map00590)

Enzymes:
  (EC 1.13.11.-)
